Protein complexes predicted from mass spectrometry experiments, hu.MAP 3.0, confidence level 1 of 6 (1 is the highest)
Organism: Homo sapiens

Complex 00760.1: UGDH, SRR
Complex 00761.1: CALCB, ANKEF1
Complex 00762.1: FCN1, FCN2, NUDT18, C8orf58
Complex 00763.1: HMGCL, FPGS
Complex 00764.1: CPA6, FBXO15
Complex 00765.1: CPA3, RSPRY1
Complex 00766.1: LIG1, ZBTB25, ZBTB2, ZNF639
Complex 00767.1: GMPS, PTPN11
Complex 00768.1: NUP42, RAE1, NXT1
Complex 00769.1: FBN1, ZFP41
Complex 00770.1: GIGYF1, DDX6
Complex 00771.1: SLC39A12, TMEM143, PEX16
Complex 00772.1: LRRIQ3, TSPAN2
Complex 00773.1: MT-CO2, UQCRH, UQCRC2
Complex 00774.1: C6orf47, TACR3, ADCY8
Complex 00775.1: PROZ, FOXG1, ATP23
Complex 00776.1: EME1, MUS81
Complex 00777.1: PEX12, PEX2
Complex 00778.1: BMS1, RCL1
Complex 00779.1: DCT, SEMA4C
Complex 00780.1: ZMYM3, ZMYM4, ZSCAN5A, ADNP, ZMYM2
Complex 00781.1: LRRC56, RANGRF
Complex 00782.1: SMNDC1, MRPS21
Complex 00783.1: HERC1, ATAT1, IFIT1B, FAM194C
Complex 00784.1: PPP2R3A, SFRP4, ZNF580
Complex 00785.1: SMAD9, SMAD3, SMAD2
Complex 00786.1: COL6A3, LAIR2, COL17A1
Complex 00787.1: SPANXN2, GTF3C6, CHD7
Complex 00788.1: O14598, IFIT5
Complex 00789.1: RNGTT, POLR2E
Complex 00790.1: HMX2, CALB2
Complex 00791.1: GBP1, GBP5, GBP3
Complex 00792.1: HSBP1, CIDEB
Complex 00793.1: KATNAL1, KATNBL1
Complex 00794.1: GPD2, SLC39A8
Complex 00795.1: KPNA1, SREK1IP1
Complex 00796.1: RPIA, WDR5B, ZNRF2
Complex 00797.1: IREB2, PABPC1L, GSPT2, MKRN2
Complex 00798.1: TRAF3IP2, BCAR1, SH2D3C
Complex 00799.1: SCGB2A1, CAPSL
